Lipoprotein biosynthesis (diacylglyceryl transfer) in Legionella pneumophila (strain Paris)

Class: Protein modification

Member: Phosphatidylglycerol--prolipoprotein diacylglyceryl transferase, gene lgt (lpp2928), UniProt Q5X118, EC 2.5.1.145
  L-cysteinyl-[prolipoprotein] + a 1,2-diacyl-sn-glycero-3-phospho-(1'-sn-glycerol) = an S-1,2-diacyl-sn-glyceryl-L-cysteinyl-[prolipoprotein] + sn-glycerol 1-phosphate + H(+) [RHEA:56712]
  Location: Cell inner membrane; Multi-pass membrane protein
  Function: Catalyzes the transfer of the diacylglyceryl group from phosphatidylglycerol to the sulfhydryl group of the N-terminal cysteine of a prolipoprotein, the first step in the formation of mature lipoproteins.
  Evidence for the pathway: by sequence model
